HYDROXY-ACYL-COA (cpd27221) in ModelSEED biochemistry

formula C22H31N7O17P3RS, charge -4; SMILES *C(=O)SCCNC(=O)CCNC(=O)[C@H](O)C(C)(C)COP(=O)([O-])OP(=O)([O-])OC[C@H]1O[C@@H](n2cnc3c(N)ncnc32)[C@H](O)[C@@H]1OP(=O)([O-])[O-]

Synonyms: a hydroxyacyl-CoA

MetaCyc HYDROXY-ACYL-COA

Formed in:
- ATP + CoA + IN-CHAIN-HYDROXY-FATTY-ACID <=> PPi + AMP + HYDROXY-ACYL-COA (rxn22510, EC 6.2.1.-)
- ATP + CoA + OMEGA-HYDROXY-FATTY-ACID <=> PPi + AMP + HYDROXY-ACYL-COA (rxn22511, EC 6.2.1.-)
Consumed in:
- 3 H+ + 3 Malonyl-CoA + HYDROXY-ACYL-COA <=> 4 CoA + 3 CO2 + HYDROXYLATED-TETRAKETIDE-PYRONE (rxn22509)